UDP-N,N'-diacetylbacillosamine biosynthesis

4 reactions in ModelSEED biochemistry, ordered through shared intermediates.

1. UDP-4-amino-4,6-dideoxy-alpha-D-N-acetyl-D-glucosamine:2-oxoglutarate aminotransferase (rxn23192): 2-Oxoglutarate + UDP-4-amino-4,6-dideoxy-alpha-D-N-acetyl-D-glucosamine <=> L-Glutamate + UDP-2-acetamido-2,6-dideoxy-alpha-D-xylo-4-hexulose. EC 2.6.1.34, 2.6.1.91; dG'0 -6.6 +/- 0.6 kcal/mol (eQuilibrator)
2. UDP-N-acetylglucosamine C-6 dehydratase (rxn23510): UDP-N-acetylglucosamine => H2O + UDP-2-acetamido-4-dehydro-2,6-dideoxyglucose. EC 4.2.1.135
3. UDP-4-amino-4,6-dideoxy-alpha-D-N-acetyl-D-glucosamine N-acetyltransferase (rxn23511): Acetyl-CoA + UDP-4-amino-4,6-dideoxy-alpha-D-N-acetyl-D-glucosamine <=> CoA + H+ + UDP-2,4-diacetamido-2,4,6-trideoxy-alpha-D-glucopyranose. EC 2.3.1.-, 2.3.1.203; dG'0 -6.0 +/- 0.5 kcal/mol (eQuilibrator)
4. UDP-N-acetyl--D-glucosamine hydro-lyase (retaining, UDP-2-acetamido-2,6-dideoxy--D-xylo-hex-4-ulose-forming) (rxn44148): UDP-N-acetylglucosamine => H2O + UDP-2-acetamido-2,6-dideoxy-alpha-D-xylo-4-hexulose. EC 4.2.1.135

Classes: UDP-sugar Biosynthesis; Sugar Nucleotide Biosynthesis; Sugar Biosynthesis; Carbohydrate Biosynthesis